Organism: Bacillus subtilis 168
Source: DBTBS 4.1

Genes
Genes Synonyms Direction Genome position Function COG ID
ypuB
- 2434143..2434346

 
ypuC
- 2432969..2433358

 

Operon evidence: Genome analysis
Reference: Petersohn A, et al. (1999), Azevedo V, et al. (1993)
Comments: In a Northern blotting experiment, Azevedo found a 1.2 kb transcript covering ypuB and ypuC, but starting far upstream of ypuB.

Promoters

Binding factor Regulation Location Absolute position Binding seq.(cis-element) Experimental evidence
SigB Promoter ND 2434368..2434409 TGCTGATTATACAAAAAGTGGATTGGGAATGATAAAAGAACA Petersohn A, et al. (1999): HB

Terminator

Terminator sequence Absolute position Position from stop codon Free energy [kcal/mol] Downstream of
CGAGTGATGTTGCTGCGGGTTACGCCTTCGGCGGTGTTTGGCTGAGTTTGAATGTTTTGGT
  >>>>>>>>>>>>>>>>>>   <<<<<<<<<<<<<<<<<<<<
2433707..2433747
396..436
-16.5
ypuB

Regulated operon: ypuBC
